A compound

[Properties]
* Formula: C19H18O11
* Exact mass: 422.0849
* Mol weight: 422.34

[Classification]
* Lipids > PK  Polyketides > PK13 Aromatic polyketides > PK1306 Dibenzofurans, griseofulvins, dibenzopyrans and xanthones
* Phytochemical compounds > Polyketides > Pyrones > Xanthenes

Name of this compound: Norswertianolin
KEGG compound C10089

[Cross-references]
* CAS: 54954-12-0
* PubChem: 12275
* ChEBI: 7638
* KNApSAcK: C00002971
* NIKKAJI: J788.371D
